DBP degradation pathway based on the identified metabolic intermediates
Comparative study on the degradation of dibutyl phthalate by two newly isolated Pseudomonas sp. V21b and Comamonas sp. 51F. Vinay Kumar, et al. Biotechnol Rep (Amst). 2017 Sep;15:1-10. PMC5447571, F7
